Reaction: 2-Quinolinecarboxylic acid + CYP73A1 <-> Enzyme-inhibitor complex (SABIO-RK)

Helianthus tuberosus: trans-cinnamate 4-monooxygenase (EC 1.14.14.91), CYP73A1 (Q04468). Source: Design of fluorescent substrates and potent inhibitors of CYP73As, P450s that catalyze 4-hydroxylation of cinnamic acid in higher plants (PMID 9398253).
  CYP73A1 + 2-Quinolinecarboxylic acid => Enzyme-inhibitor complex; tissue tuber